EIF2AK1: pathway-derived functional interactions
Reactome functional interaction network. Organism: Homo sapiens.

EIF2AK1 acts on [activation, catalysis] EIF2S1, EIF2S2, EIF2S3.
EIF2AK1 is functionally linked, without direction, to [same complex, shared input] DELE1.